Telo2 (MGI:MGI:1918968)
GO-CAM causal activity model. Organism: Mus musculus.

Annotated activities:
- Telo2 has kinase binding; input Atm; input Prkdc [sequence orthology: PMID 24657168]
- Telo2 has molecular adaptor activity [mutant phenotype: PMID 20864032]
- Telo2 acts causally upstream of or within protein stabilization (input Prkdc; input Atm) [sequence orthology: PMID 24657168]
- Telo2 has protein-containing complex binding [sequence orthology: GO_REF:0000008]
- Telo2 has protein-containing complex stabilizing activity [sequence orthology: PMID 24657168]
Other statements:
- Telo2 (located in cytoplasm) [sequence orthology: GO_REF:0000008]